Causal activity model. Organism: Rattus norvegicus.

Other statements:
- Gpam (located in mitochondrial outer membrane) [direct assay: PMID 17493869]

Gene products: Gpam

Model: Gpam (RGD:61847)